Bacillus subtilis 168: enzymatic reactions outside pathways, EC 1.10

Source: BsubCyc

Reactions:
- 2 menaquinol + oxygen [in] + 8 H+ [in] => 2 menaquinone + 8 H+ [out] + 2 H2O [in] (EC 1.10.3.12; RXN-12164; location: plasma membrane (sensu Gram-positive Bacteria))
   enzyme: menaquinol oxidase, encoded by qoxD (BSU38140) + qoxC (BSU38150) + qoxB (BSU38160) + qoxA (BSU38170); cofactors: a heme; evidence: experimental, PMID 20351111, 1316894
- 2 ubiquinol-8 + oxygen <=> 2 ubiquinone-8 + 2 H2O (EC 1.10.2; CYT-UBIQUINOL-OXID-RXN)
   enzyme: putative cytochrome bd ubiquinol oxidase subunit II, encoded by ythB (BSU30720)
- oxygen [in] + 4 H+ [in] + 2 ubiquinol => 2 H2O [in] + 2 ubiquinone + 4 H+ [out] (EC 1.10.3.14; RXN0-5266; location: plasma membrane (sensu Gram-positive Bacteria))
   enzyme: putative cytochrome bd ubiquinol oxidase subunit II, encoded by ythB (BSU30720)
   enzyme: cytochrome bd ubiquinol oxidase, encoded by cydB (BSU38750) + cydA (BSU38760)
- 1-(β-D-ribofuranosyl)-1,4-dihydronicotinamide + a quinone + H+ <=> a quinol + 1-(β-D ribofuranosyl)nicotinamide (EC 1.10.99.2; 1.10.99.2-RXN)
   enzyme: nitroreductase, encoded by ywrO (BSU35990)
